MZT2B: pathway-derived functional interactions
Reactome functional interaction network. Organism: Homo sapiens.

- MZT2B is functionally linked, without direction, to [same complex, shared input] ACTR1A, AKAP9, ALMS1, CCP110, CDK1, CDK5RAP2, CEP131, CEP135, CEP152, CEP164, CEP192, CEP250, CEP290, CEP41, CEP43, CEP57, CEP63, CEP70, CEP72, CEP76, CEP78, CETN2, CKAP5, CLASP1, CNTRL, CPAP, CSNK1D, CSNK1E, DCTN1, DCTN2, DCTN3, DYNC1H1, DYNC1I2, DYNLL1, HAUS1, HAUS2, HAUS3, HAUS4, HAUS5, HAUS6, HAUS7, HAUS8, HSP90AA1, MAPRE1, NDE1, NEDD1, NEK2, NINL, NUMA1, ODF2, OFD1, PAFAH1B1, PCM1, PCNT, PLK1, PLK4, PPP2R1A, PRKACA, PRKAR2B, SDCCAG8, SFI1, SSNA1, TUBA1A, TUBA4A, TUBB, TUBB4A, TUBB4B, TUBG1, YWHAE, YWHAG.
- MZT2B is functionally linked, without direction, to [same complex] MZT1, MZT2A, NME7, TUBG2, TUBGCP2, TUBGCP3, TUBGCP4, TUBGCP5, TUBGCP6.